SNX 482
Homo sapiens, Comparative Toxicogenomics Database, MeSH C115521

Interactions in context:
- SNX 482 inhibits the reaction [CACNA1E mRNA alternative form results in increased transport of Barium] (PMID 11179973)
